Ortholog: RNA polymerase-associated protein LEO1
KEGG ortholog K15177
Symbol: LEO1

Genes in model organisms:
  Homo sapiens (human): LEO1
  Mus musculus (house mouse): Leo1, Gm7972
  Drosophila melanogaster (fruit fly): CG10887, Atu
  Caenorhabditis elegans (nematode): leo-1
  Saccharomyces cerevisiae (budding yeast): LEO1
  Arabidopsis thaliana (thale cress): VIP4
  Rattus norvegicus (rat): 100912347, Leo1
  Schizosaccharomyces pombe (fission yeast): leo1
  Oryza sativa japonica (Japanese rice): 107276186, 4342220, 4352631
